The Trp-3 (SPE-41) Interaction Protein (SPE-38) Family (TC 8.A.36)

Transporter Classification Database family. Class 8: Accessory Factors Involved in Transport; subclass 8.A: Auxiliary transport proteins. 1 transport systems.

8.A.36.1.1  The 4 TMS defective SPEmatogensis family member, SPE-38
Example: SPE-38 of Caenorhabditis elegans (Q9XWF5) [Animals]
Protein: spe-38 (Q9XWF5) - Protein SPE-38 - Caenorhabditis elegans - 4 TMS
PMIDs: 9851916